BCS1L: pathway-derived functional interactions
Reactome functional interaction network. Organism: Homo sapiens.

- BCS1L acts on [activation] CYC1, MT-CYB, UQCR10, UQCR11, UQCRB, UQCRC1, UQCRC2, UQCRFS1, UQCRH, UQCRQ.
- BCS1L is functionally linked, without direction, to [same complex] LETM1.